Kim2021 - Development of a Genome-Scale Metabolic Model and Phenome Analysis of the Probiotic Escherichia coli Strain Nissle 1917 (BioModels BIOMD0000001062): Transport reactions (part 6 of 9)
Organism: Escherichia coli
924 reactions and 476 genes.
The model assigns no subsystems; reactions are grouped by the KEGG pathway of their KEGG reaction, so a group may be only a fragment of its pathway.

reaction | equation | compartment | EC | gene rule | PMID
XMPtex: XMP transport via diffusion (extracellular to periplasm) | Xanthosine 5'-phosphate [extracellular space] <-> Xanthosine 5'-phosphate [periplasm] | several | - | phoE [ECOLIN_RS01820] or ompF [ECOLIN_RS04920] or ompN [ECOLIN_RS08090] or ompC [ECOLIN_RS12935] | -
3PEPTtex: LalaDgluMdap (tripeptide) transport via diffusion (extracellular to periplasm) | L-alanine-D-glutamate-meso-2,6-diaminoheptanedioate [extracellular space] <-> L-alanine-D-glutamate-meso-2,6-diaminoheptanedioate [periplasm] | several | - | phoE [ECOLIN_RS01820] or ompF [ECOLIN_RS04920] or ompN [ECOLIN_RS08090] or ompC [ECOLIN_RS12935] | -
3PEPTabcpp: Tripeptide (LalaDgluMdap) transport via ABC system (periplasm) | L-alanine-D-glutamate-meso-2,6-diaminoheptanedioate [periplasm] + ATP [cytosol] + H2O [cytosol] -> L-alanine-D-glutamate-meso-2,6-diaminoheptanedioate [cytosol] + ADP [cytosol] + H+ [cytosol] + Phosphate [cytosol] | several | - | (oppC [ECOLIN_RS07520] and oppF [ECOLIN_RS07530] and oppB [ECOLIN_RS07515] and mppA [ECOLIN_RS07985] and oppD [ECOLIN_RS07525]) or (yejA [ECOLIN_RS12730] and yejF [ECOLIN_RS12745] and yejB [ECOLIN_RS12735] and yejE [ECOLIN_RS12740]) or (oppC [ECOLIN_RS07520] and oppF [ECOLIN_RS07530] and oppD [ECOLIN_RS07525] and oppB [ECOLIN_RS07515] and oppA [ECOLIN_RS07510]) | -
ANHGMtex: GlcNAc-anhMurNAc transport via diffusion (extracellular to periplasm) | N-Acetyl-D-glucosamine(anhydrous)N-Acetylmuramic acid [extracellular space] <-> N-Acetyl-D-glucosamine(anhydrous)N-Acetylmuramic acid [periplasm] | several | - | phoE [ECOLIN_RS01820] or ompF [ECOLIN_RS04920] or ompN [ECOLIN_RS08090] or ompC [ECOLIN_RS12935] | -
AGMt2pp: GlcNAc-anhMurNAc transport in via proton symport (periplasm) | N-Acetyl-D-glucosamine(anhydrous)N-Acetylmuramic acid [periplasm] + H+ [periplasm] -> N-Acetyl-D-glucosamine(anhydrous)N-Acetylmuramic acid [cytosol] + H+ [cytosol] | several | - | ampG [ECOLIN_RS02600] | -
ULA4Ntppi: Transport (cytoplasm to periplasm) | Undecaprenyl phosphate-4-amino-4-deoxy-L-arabinose [cytosol] -> Undecaprenyl phosphate-4-amino-4-deoxy-L-arabinose [periplasm] | several | - | arnF [ECOLIN_RS13155] and arnE [ECOLIN_RS13150] | -
FALDtex: Formaldehyde transport via diffusion (extracellular to periplasm) | Formaldehyde [extracellular space] <-> Formaldehyde [periplasm] | several | - | phoE [ECOLIN_RS01820] or ompF [ECOLIN_RS04920] or ompN [ECOLIN_RS08090] or ompC [ECOLIN_RS12935] | -
FALDtpp: Formaldehyde transport via diffusion (periplasm) | Formaldehyde [periplasm] <-> Formaldehyde [cytosol] | several | - | none (spontaneous) | -
CU2tex: Copper (Cu+2) transport via diffusion (extracellular to periplasm) | Copper [extracellular space] <-> Copper [periplasm] | several | - | ompN [ECOLIN_RS08090] or ompC [ECOLIN_RS12935] or phoE [ECOLIN_RS01820] or ompF [ECOLIN_RS04920] | -
CU2tpp: Copper transport in via permease (no H+) | Copper [periplasm] -> Copper [cytosol] | several | - | zupT [ECOLIN_RS17555] | -
CU2abcpp: Copper (Cu+2) ABC transporter (periplasm) | Copper [cytosol] + ATP [cytosol] + H2O [cytosol] -> Copper [periplasm] + ADP [cytosol] + H+ [cytosol] + Phosphate [cytosol] | several | 3.6.3.4 | zntA [ECOLIN_RS19835] | -
CLtex: Chloride (Cl-1) transport via diffusion (extracellular to periplasm) | Chloride [extracellular space] <-> Chloride [periplasm] | several | - | phoE [ECOLIN_RS01820] or ompF [ECOLIN_RS04920] or ompN [ECOLIN_RS08090] or ompC [ECOLIN_RS12935] | -
CLt3_2pp: Chloride transport out via proton antiport (2:1) (periplasm) | 2 Chloride [periplasm] + H+ [cytosol] -> 2 Chloride [cytosol] + H+ [periplasm] | several | - | clcA [ECOLIN_RS00865] | -
CLtipp: Chloride ion transport in via diffusion (periplasm) | Chloride [periplasm] -> Chloride [cytosol] | several | - | clcB [ECOLIN_RS08895] | -
CYSDtex: D-cysteine transport via diffusion (extracellular to periplasm) | D-Cysteine [extracellular space] <-> D-Cysteine [periplasm] | several | - | phoE [ECOLIN_RS01820] or ompF [ECOLIN_RS04920] or ompN [ECOLIN_RS08090] or ompC [ECOLIN_RS12935] | -
CYSDabcpp: D-cysteine uptake via ABC system (periplasm) | ATP [cytosol] + D-Cysteine [periplasm] + H2O [cytosol] -> D-Cysteine [cytosol] + ADP [cytosol] + H+ [cytosol] + Phosphate [cytosol] | several | - | - | -
GMPtex: GMP transport via diffusion (extracellular to periplasm) | GMP [extracellular space] <-> GMP [periplasm] | several | - | ompC [ECOLIN_RS12935] or phoE [ECOLIN_RS01820] or ompF [ECOLIN_RS04920] or ompN [ECOLIN_RS08090] | -
IMPtex: IMP transport via diffusion (extracellular to periplasm) | IMP [extracellular space] <-> IMP [periplasm] | several | - | phoE [ECOLIN_RS01820] or ompF [ECOLIN_RS04920] or ompN [ECOLIN_RS08090] or ompC [ECOLIN_RS12935] | -
G3PItex: Glycero-3-phospho-1-inositol transport via diffusion (extracellular to periplasm) | Sn-Glycero-3-phospho-1-inositol [extracellular space] <-> Sn-Glycero-3-phospho-1-inositol [periplasm] | several | - | phoE [ECOLIN_RS01820] or ompF [ECOLIN_RS04920] or ompN [ECOLIN_RS08090] or ompC [ECOLIN_RS12935] | -
G3PIabcpp: Sn-glycerol-3-phosphoethanolamine transport via ABC system (periplasm) | ATP [cytosol] + Sn-Glycero-3-phospho-1-inositol [periplasm] + H2O [cytosol] -> ADP [cytosol] + Sn-Glycero-3-phospho-1-inositol [cytosol] + H+ [cytosol] + Phosphate [cytosol] | several | - | ugpC [ECOLIN_RS19730] and ugpE [ECOLIN_RS19735] and ugpB [ECOLIN_RS19745] and ugpA [ECOLIN_RS19740] | -
G3PGtex: Glycerophoglycerol transport via diffusion (extracellular to periplasm) | Glycerophosphoglycerol [extracellular space] <-> Glycerophosphoglycerol [periplasm] | several | - | phoE [ECOLIN_RS01820] or ompF [ECOLIN_RS04920] or ompN [ECOLIN_RS08090] or ompC [ECOLIN_RS12935] | -
G3PGabcpp: Sn-glycerol-3-phosphoglycerol transport via ABC system (periplasm) | ATP [cytosol] + Glycerophosphoglycerol [periplasm] + H2O [cytosol] -> ADP [cytosol] + Glycerophosphoglycerol [cytosol] + H+ [cytosol] + Phosphate [cytosol] | several | - | ugpC [ECOLIN_RS19730] and ugpE [ECOLIN_RS19735] and ugpB [ECOLIN_RS19745] and ugpA [ECOLIN_RS19740] | -
G3PEtex: Glycero-3-phosphoethanolamine transport via diffusion (extracellular to periplasm) | Sn-Glycero-3-phosphoethanolamine [extracellular space] <-> Sn-Glycero-3-phosphoethanolamine [periplasm] | several | - | ompF [ECOLIN_RS04920] or ompN [ECOLIN_RS08090] or ompC [ECOLIN_RS12935] or phoE [ECOLIN_RS01820] | -
G3PEabcpp: Sn-glycerol-3-phosphoethanolamine transport via ABC system (periplasm) | ATP [cytosol] + Sn-Glycero-3-phosphoethanolamine [periplasm] + H2O [cytosol] -> ADP [cytosol] + Sn-Glycero-3-phosphoethanolamine [cytosol] + H+ [cytosol] + Phosphate [cytosol] | several | - | ugpC [ECOLIN_RS19730] and ugpE [ECOLIN_RS19735] and ugpB [ECOLIN_RS19745] and ugpA [ECOLIN_RS19740] | -
G3PCtex: Glycero-3-phosphocholine transport via diffusion (extracellular to periplasm) | Sn-Glycero-3-phosphocholine [extracellular space] <-> Sn-Glycero-3-phosphocholine [periplasm] | several | - | phoE [ECOLIN_RS01820] or ompF [ECOLIN_RS04920] or ompN [ECOLIN_RS08090] or ompC [ECOLIN_RS12935] | -
G3PCabcpp: Sn-glycerol-3-phosphocholine transport via ABC system (periplasm) | ATP [cytosol] + Sn-Glycero-3-phosphocholine [periplasm] + H2O [cytosol] -> ADP [cytosol] + Sn-Glycero-3-phosphocholine [cytosol] + H+ [cytosol] + Phosphate [cytosol] | several | - | ugpC [ECOLIN_RS19730] and ugpE [ECOLIN_RS19735] and ugpB [ECOLIN_RS19745] and ugpA [ECOLIN_RS19740] | -
UMPtex: UMP transport via diffusion (extracellular to periplasm) | UMP [extracellular space] <-> UMP [periplasm] | several | - | ompF [ECOLIN_RS04920] or ompN [ECOLIN_RS08090] or ompC [ECOLIN_RS12935] or phoE [ECOLIN_RS01820] | -
G1Ptex: D-glucose 1-phosphate transport via diffusion | D-Glucose 1-phosphate [extracellular space] <-> D-Glucose 1-phosphate [periplasm] | several | - | phoE [ECOLIN_RS01820] or ompF [ECOLIN_RS04920] or ompN [ECOLIN_RS08090] or ompC [ECOLIN_RS12935] | -
CUt3: Copper transport out via proton antiport | Cu+ [cytosol] + H+ [extracellular space] -> Cu+ [extracellular space] + H+ [cytosol] | several | - | cusC [ECOLIN_RS03130] and cusB [ECOLIN_RS03140] and cusF [ECOLIN_RS03135] and cusA [ECOLIN_RS03145] | -
SKMtex: Shikimate transport via diffusion (extracellular to periplasm) | Shikimate [extracellular space] <-> Shikimate [periplasm] | several | - | phoE [ECOLIN_RS01820] or ompF [ECOLIN_RS04920] or ompN [ECOLIN_RS08090] or ompC [ECOLIN_RS12935] | -
SKMt2pp: Shikimate transport in via proton symport (periplasm) | Shikimate [periplasm] + H+ [periplasm] -> H+ [cytosol] + Shikimate [cytosol] | several | - | shiA [ECOLIN_RS11450] | -
MNtex: Manganese (Mn+2) transport via diffusion (extracellular to periplasm) | Manganese [extracellular space] <-> Manganese [periplasm] | several | - | phoE [ECOLIN_RS01820] or ompF [ECOLIN_RS04920] or ompN [ECOLIN_RS08090] or ompC [ECOLIN_RS12935] | -
MNt2pp: Manganese (Mn+2) transport in via proton symport (periplasm) | Manganese [periplasm] + H+ [periplasm] -> Manganese [cytosol] + H+ [cytosol] | several | - | mntH [ECOLIN_RS13755] | -
MN2t3pp: Manganese (Mn+2) transport out via proton antiport (periplasm) | H+ [periplasm] + Manganese [cytosol] -> H+ [cytosol] + Manganese [periplasm] | several | - | fieF [ECOLIN_RS22550] | -
MN2tpp: Manganese transport in via permease (no H+) | Manganese [periplasm] -> Manganese [cytosol] | several | - | zupT [ECOLIN_RS17555] | -
MN2tipp: Manganese transport in via permease (no H+) | Manganese [cytosol] -> Manganese [periplasm] | several | - | mntP [ECOLIN_RS10135] | -
GAL1Ptex: D-galactose 1-phosphate transport via diffusion (extracellular to periplasm) | Alpha-D-Galactose 1-phosphate [extracellular space] <-> Alpha-D-Galactose 1-phosphate [periplasm] | several | - | phoE [ECOLIN_RS01820] or ompF [ECOLIN_RS04920] or ompN [ECOLIN_RS08090] or ompC [ECOLIN_RS12935] | -
O2Stex: Superoxide anion transport via diffusion (extracellular to periplasm) | Superoxide anion [extracellular space] <-> Superoxide anion [periplasm] | several | - | ompN [ECOLIN_RS08090] or ompC [ECOLIN_RS12935] or phoE [ECOLIN_RS01820] or ompF [ECOLIN_RS04920] | -
HOMt2pp: L-homoserineserine efflux via proton symport | H+ [periplasm] + L-Homoserine [cytosol] -> L-Homoserine [periplasm] + H+ [cytosol] | several | - | rhtA [ECOLIN_RS04335] or rhtB [ECOLIN_RS21945] | -
HOMtex: L-homoserine transport via diffusion (extracellular to periplasm) | L-Homoserine [extracellular space] <-> L-Homoserine [periplasm] | several | - | phoE [ECOLIN_RS01820] or ompF [ECOLIN_RS04920] or ompN [ECOLIN_RS08090] or ompC [ECOLIN_RS12935] | -
SO2tex: SO2 transport via diffusion (extracellular to periplasm) | Sulfur dioxide [extracellular space] <-> Sulfur dioxide [periplasm] | several | - | phoE [ECOLIN_RS01820] or ompF [ECOLIN_RS04920] or ompN [ECOLIN_RS08090] or ompC [ECOLIN_RS12935] | -
SO2tpp: SO2 transport via diffusion (periplasm) | Sulfur dioxide [periplasm] <-> Sulfur dioxide [cytosol] | several | - | none (spontaneous) | -
DAMPtex: DAMP transport via diffusion (extracellular to periplasm) | DAMP [extracellular space] <-> DAMP [periplasm] | several | - | phoE [ECOLIN_RS01820] or ompF [ECOLIN_RS04920] or ompN [ECOLIN_RS08090] or ompC [ECOLIN_RS12935] | -
DCMPtex: DCMP transport via diffusion (extracellular to periplasm) | DCMP [extracellular space] <-> DCMP [periplasm] | several | - | phoE [ECOLIN_RS01820] or ompF [ECOLIN_RS04920] or ompN [ECOLIN_RS08090] or ompC [ECOLIN_RS12935] | -
DGMPtex: DGMP transport via diffusion (extracellular to periplasm) | DGMP [extracellular space] <-> DGMP [periplasm] | several | - | phoE [ECOLIN_RS01820] or ompF [ECOLIN_RS04920] or ompN [ECOLIN_RS08090] or ompC [ECOLIN_RS12935] | -
DTMPtex: DTMP transport via diffusion (extracellular to periplasm) | DTMP [extracellular space] <-> DTMP [periplasm] | several | - | phoE [ECOLIN_RS01820] or ompF [ECOLIN_RS04920] or ompN [ECOLIN_RS08090] or ompC [ECOLIN_RS12935] | -
ACSERtpp: O-Acetyl-L-serine export via facilitated transport | O-Acetyl-L-serine [cytosol] -> O-Acetyl-L-serine [periplasm] | several | - | eamB [ECOLIN_RS14590] or eamA [ECOLIN_RS08775] | -
ACSERtex: O-Acetyl-L-serine transport via diffusion (extracellular to periplasm) | O-Acetyl-L-serine [extracellular space] <-> O-Acetyl-L-serine [periplasm] | several | - | ompN [ECOLIN_RS08090] or ompC [ECOLIN_RS12935] or phoE [ECOLIN_RS01820] or ompF [ECOLIN_RS04920] | -
2AGPE120tipp: 2-Acyl-sn-glycero-3-phosphoethanolamine (n-C12:0) transporter via facilitated diffusion (periplasm) | 2-Acyl-sn-glycero-3-phosphoethanolamine (n-C12:0) [periplasm] -> 2-Acyl-sn-glycero-3-phosphoethanolamine (n-C12:0) [cytosol] | several | - | lplT [ECOLIN_RS15915] | -
2AGPA120tipp: 2-Acyl-sn-glycero-3-phosphatidate (n-C12:0) transporter via facilitated diffusion (periplasm) | 2-dodecanoyl-sn-glycerol 3-phosphate [periplasm] -> 2-dodecanoyl-sn-glycerol 3-phosphate [cytosol] | several | - | lplT [ECOLIN_RS15915] | -
2AGPG180tipp: 2-Acyl-sn-glycero-3-phosphoglycerol (n-C18:0) transporter via facilitated diffusion (periplasm) | 2-Acyl-sn-glycero-3-phosphoglycerol (n-C18:0) [periplasm] -> 2-Acyl-sn-glycero-3-phosphoglycerol (n-C18:0) [cytosol] | several | - | lplT [ECOLIN_RS15915] | -
ALAALAtex: D-alanyl-D-alanine (DalaDala) transport via diffusion (extracellular to periplasm) | D-Alanyl-D-alanine [extracellular space] <-> D-Alanyl-D-alanine [periplasm] | several | - | phoE [ECOLIN_RS01820] or ompF [ECOLIN_RS04920] or ompN [ECOLIN_RS08090] or ompC [ECOLIN_RS12935] | -
ALAALAabcpp: D-alanyl-D-alanine (DalaDala) transport via ABC system (periplasm) | D-Alanyl-D-alanine [periplasm] + ATP [cytosol] + H2O [cytosol] -> ADP [cytosol] + D-Alanyl-D-alanine [cytosol] + H+ [cytosol] + Phosphate [cytosol] | several | - | dppA [ECOLIN_RS20280] and dppC [ECOLIN_RS20265] and dppB [ECOLIN_RS20270] and dppF [ECOLIN_RS20255] and dppD [ECOLIN_RS20260] | -
2AGPG141tipp: 2-Acyl-sn-glycero-3-phosphoglycerol (n-C14:1) transporter via facilitated diffusion (periplasm) | 2-Acyl-sn-glycero-3-phosphoglycerol (n-C14:1) [periplasm] -> 2-Acyl-sn-glycero-3-phosphoglycerol (n-C14:1) [cytosol] | several | - | lplT [ECOLIN_RS15915] | -
2AGPG161tipp: 2-Acyl-sn-glycero-3-phosphoglycerol (n-C16:1) transporter via facilitated diffusion (periplasm) | 2-Acyl-sn-glycero-3-phosphoglycerol (n-C16:1) [periplasm] -> 2-Acyl-sn-glycero-3-phosphoglycerol (n-C16:1) [cytosol] | several | - | lplT [ECOLIN_RS15915] | -
2AGPG181tipp: 2-Acyl-sn-glycero-3-phosphoglycerol (n-C18:1) transporter via facilitated diffusion (periplasm) | 2-Acyl-sn-glycero-3-phosphoglycerol (n-C18:1) [periplasm] -> 2-Acyl-sn-glycero-3-phosphoglycerol (n-C18:1) [cytosol] | several | - | lplT [ECOLIN_RS15915] | -
PG161abcpp: Phosphatidylglycerol transport via ABC system (n-C16:1, periplasm) | ATP [cytosol] + H2O [cytosol] + Phosphatidylglycerol (dihexadec-9-enoyl, n-C16:1) [cytosol] -> Phosphatidylglycerol (dihexadec-9-enoyl, n-C16:1) [periplasm] + ADP [cytosol] + H+ [cytosol] + Phosphate [cytosol] | several | - | msbA [ECOLIN_RS04840] | -
PGP120abcpp: Phosphatidylglycerophosphate transport via ABC system (n-C12:0, periplasm) | Phosphatidylglycerophosphate (didodecanoyl, n-C12:0) [cytosol] + ATP [cytosol] + H2O [cytosol] -> Phosphatidylglycerophosphate (didodecanoyl, n-C12:0) [periplasm] + ADP [cytosol] + H+ [cytosol] + Phosphate [cytosol] | several | - | msbA [ECOLIN_RS04840] | -
NO3tex: Nitrate transport via diffusion (extracellular to periplasm) | Nitrate [extracellular space] <-> Nitrate [periplasm] | several | - | ompN [ECOLIN_RS08090] or phoE [ECOLIN_RS01820] or ompF [ECOLIN_RS04920] or ompC [ECOLIN_RS12935] | -
NO3R1bpp: Nitrate reductase (Ubiquinol-8) | Nitrate [periplasm] + Ubiquinol-8 [cytosol] -> Nitrite [periplasm] + H2O [periplasm] + Ubiquinone-8 [cytosol] | several | - | napG [ECOLIN_RS12880] and napC [ECOLIN_RS12865] and napH [ECOLIN_RS12875] and napA [ECOLIN_RS12885] and napB [ECOLIN_RS12870] | -
PGP161abcpp: Phosphatidylglycerophosphate transport via ABC system (n-C16:1, periplasm) | Phosphatidylglycerophosphate (dihexadec-9-enoyl, n-C16:1) [cytosol] + ATP [cytosol] + H2O [cytosol] -> Phosphatidylglycerophosphate (dihexadec-9-enoyl, n-C16:1) [periplasm] + ADP [cytosol] + H+ [cytosol] + Phosphate [cytosol] | several | - | msbA [ECOLIN_RS04840] | -
PGP181abcpp: Phosphatidylglycerophosphate transport via ABC system (n-C18:1, periplasm) | Phosphatidylglycerophosphate (dioctadec-11-enoyl, n-C18:1) [cytosol] + ATP [cytosol] + H2O [cytosol] -> Phosphatidylglycerophosphate (dioctadec-11-enoyl, n-C18:1) [periplasm] + ADP [cytosol] + H+ [cytosol] + Phosphate [cytosol] | several | - | msbA [ECOLIN_RS04840] | -
PA120abcpp: Phosphatidate transport via ABC system (n-C12:0, periplasm) | 1,2-didodecanoyl-sn-glycerol 3-phosphate [cytosol] + ATP [cytosol] + H2O [cytosol] -> 1,2-didodecanoyl-sn-glycerol 3-phosphate [periplasm] + ADP [cytosol] + H+ [cytosol] + Phosphate [cytosol] | several | - | msbA [ECOLIN_RS04840] | -
TTDCEAtexi: Tetradecenoate transport via facilitated irreversible diffusion (extracellular to periplasm) | Tetradecenoate (n-C14:1) [extracellular space] -> Tetradecenoate (n-C14:1) [periplasm] | several | - | fadL [ECOLIN_RS13565] | -
FACOAL141t2pp: Fatty-acid-CoA ligase (tetradecenoate transport via vectoral Co-A coupling) | ATP [cytosol] + CoA [cytosol] + H+ [periplasm] + Tetradecenoate (n-C14:1) [periplasm] -> AMP [cytosol] + H+ [cytosol] + Diphosphate [cytosol] + Tetradecenoyl-CoA (n-C14:1CoA) [cytosol] | several | - | fadK [ECOLIN_RS09505] or fadD [ECOLIN_RS10040] | -
HDCEAtexi: Hexadecenoate transport via facilitated irreversible diffusion (extracellular to periplasm) | Hexadecenoate (n-C16:1) [extracellular space] -> Hexadecenoate (n-C16:1) [periplasm] | several | - | fadL [ECOLIN_RS13565] | -
FACOAL161t2pp: Fatty-acid-CoA ligase (hexadecenoate transport via vectoral Co-A coupling) | ATP [cytosol] + CoA [cytosol] + H+ [periplasm] + Hexadecenoate (n-C16:1) [periplasm] -> AMP [cytosol] + H+ [cytosol] + Hexadecenoyl-CoA (n-C16:1CoA) [cytosol] + Diphosphate [cytosol] | several | - | fadD [ECOLIN_RS10040] or fadK [ECOLIN_RS09505] | -
PA160abcpp: Phosphatidate transport via ABC system (n-C16:0, periplasm) | ATP [cytosol] + H2O [cytosol] + 1,2-dihexadecanoyl-sn-glycerol 3-phosphate [cytosol] -> 1,2-dihexadecanoyl-sn-glycerol 3-phosphate [periplasm] + ADP [cytosol] + H+ [cytosol] + Phosphate [cytosol] | several | - | msbA [ECOLIN_RS04840] | -
PA181abcpp: Phosphatidate transport via ABC system (n-C18:1, periplasm) | ATP [cytosol] + H2O [cytosol] + 1,2-dioctadec-11-enoyl-sn-glycerol 3-phosphate [cytosol] -> 1,2-dioctadec-11-enoyl-sn-glycerol 3-phosphate [periplasm] + ADP [cytosol] + H+ [cytosol] + Phosphate [cytosol] | several | - | msbA [ECOLIN_RS04840] | -
12DGR141tipp: 1,2 diacylglycerol transport via flipping (periplasm to cytoplasm, n-C14:1) | 1,2-Diacyl-sn-glycerol (ditetradec-7-enoyl, n-C14:1) [periplasm] -> 1,2-Diacyl-sn-glycerol (ditetradec-7-enoyl, n-C14:1) [cytosol] | several | - | - | -
2AGPG140tipp: 2-Acyl-sn-glycero-3-phosphoglycerol (n-C14:0) transporter via facilitated diffusion (periplasm) | 2-Acyl-sn-glycero-3-phosphoglycerol (n-C14:0) [periplasm] -> 2-Acyl-sn-glycero-3-phosphoglycerol (n-C14:0) [cytosol] | several | - | lplT [ECOLIN_RS15915] | -
2AGPG160tipp: 2-Acyl-sn-glycero-3-phosphoglycerol (n-C16:0) transporter via facilitated diffusion (periplasm) | 2-Acyl-sn-glycero-3-phosphoglycerol (n-C16:0) [periplasm] -> 2-Acyl-sn-glycero-3-phosphoglycerol (n-C16:0) [cytosol] | several | - | lplT [ECOLIN_RS15915] | -
RIBtex: Ribose transport via diffusion (extracellular to periplasm) | D-Ribose [extracellular space] <-> D-Ribose [periplasm] | several | - | phoE [ECOLIN_RS01820] or ompF [ECOLIN_RS04920] or ompN [ECOLIN_RS08090] or ompC [ECOLIN_RS12935] | -
RIBabcpp: D-ribose transport via ABC system (periplasm) | ATP [cytosol] + H2O [cytosol] + D-Ribose [periplasm] -> ADP [cytosol] + H+ [cytosol] + Phosphate [cytosol] + D-Ribose [cytosol] | several | 3.6.3.17 | (ytfT [ECOLIN_RS24545] and ytfQ [ECOLIN_RS24535] and ytfR [ECOLIN_RS24540] and yjfF [ECOLIN_RS24550]) or (rbsC [ECOLIN_RS21560] and rbsB [ECOLIN_RS21565] and rbsA [ECOLIN_RS21555] and rbsD [ECOLIN_RS21550]) or (alsB [ECOLIN_RS23680] and alsC [ECOLIN_RS23670] and alsA [ECOLIN_RS23675]) | -
THMtex: Thiamine transport via diffusion (extracellular to periplasm) | Thiamin [extracellular space] <-> Thiamin [periplasm] | several | - | phoE [ECOLIN_RS01820] or ompF [ECOLIN_RS04920] or ompN [ECOLIN_RS08090] or ompC [ECOLIN_RS12935] | -
THMabcpp: Thiamine transport via ABC system (periplasm) | Thiamin [periplasm] + ATP [cytosol] + H2O [cytosol] -> ADP [cytosol] + H+ [cytosol] + Phosphate [cytosol] + Thiamin [cytosol] | several | - | thiQ [ECOLIN_RS00360] and thiB [ECOLIN_RS00370] and thiP [ECOLIN_RS00365] | -
XYLUtex: L-xylulose transport via diffusion (extracellular to periplasm) | L-Xylulose [extracellular space] <-> L-Xylulose [periplasm] | several | - | phoE [ECOLIN_RS01820] or ompF [ECOLIN_RS04920] or ompN [ECOLIN_RS08090] or ompC [ECOLIN_RS12935] | -
XYLUt2pp: L-xylulose transport in via proton symport (periplasm) | L-Xylulose [periplasm] + H+ [periplasm] -> L-Xylulose [cytosol] + H+ [cytosol] | several | - | yiaM [ECOLIN_RS20460] and yiaN [ECOLIN_RS20465] and yiaO [ECOLIN_RS20470] | -
ALLtex: Allose transport via diffusion (extracellular to periplasm) | D-Allose [extracellular space] <-> D-Allose [periplasm] | several | - | ompF [ECOLIN_RS04920] or phoE [ECOLIN_RS01820] or ompN [ECOLIN_RS08090] or ompC [ECOLIN_RS12935] | -
ALLabcpp: D-allose transport via ABC system (periplasm) | D-Allose [periplasm] + ATP [cytosol] + H2O [cytosol] -> D-Allose [cytosol] + ADP [cytosol] + H+ [cytosol] + Phosphate [cytosol] | several | - | alsA [ECOLIN_RS23675] and alsB [ECOLIN_RS23680] and alsC [ECOLIN_RS23670] | -
PG160abcpp: Phosphatidylglycerol transport via ABC system (n-C16:0, periplasm) | ATP [cytosol] + H2O [cytosol] + Phosphatidylglycerol (dihexadecanoyl, n-C16:0) [cytosol] -> ADP [cytosol] + H+ [cytosol] + Phosphatidylglycerol (dihexadecanoyl, n-C16:0) [periplasm] + Phosphate [cytosol] | several | - | msbA [ECOLIN_RS04840] | -
PGP140abcpp: Phosphatidylglycerophosphate transport via ABC system (n-C14:0, periplasm) | Phosphatidylglycerophosphate (ditetradecanoyl, n-C14:0) [cytosol] + ATP [cytosol] + H2O [cytosol] -> ADP [cytosol] + H+ [cytosol] + Phosphatidylglycerophosphate (ditetradecanoyl, n-C14:0) [periplasm] + Phosphate [cytosol] | several | - | msbA [ECOLIN_RS04840] | -
34dhpactex: Dihydroxyphenylacetaldehyde transport via diffusion (extracellular to periplasm) | 3,4-Dihydroxyphenylacetaldehyde [extracellular space] <-> 3,4-Dihydroxyphenylacetaldehyde [periplasm] | several | - | phoE [ECOLIN_RS01820] or ompF [ECOLIN_RS04920] or ompN [ECOLIN_RS08090] or ompC [ECOLIN_RS12935] | -
MALTHXtexi: Maltohexaose transport via diffusion (extracellular to periplasm) irreversible | Maltohexaose [extracellular space] -> Maltohexaose [periplasm] | several | - | lamB [ECOLIN_RS23305] | -
MALTHXabcpp: Maltohexaose transport via ABC system (periplasm) | Maltohexaose [periplasm] + ATP [cytosol] + H2O [cytosol] -> ADP [cytosol] + H+ [cytosol] + Maltohexaose [cytosol] + Phosphate [cytosol] | several | - | malE [ECOLIN_RS23290] and malG [ECOLIN_RS23280] and malF [ECOLIN_RS23285] and malK [ECOLIN_RS23300] | -
PROtex: L-proline transport via diffusion (extracellular to periplasm) | L-Proline [extracellular space] <-> L-Proline [periplasm] | several | - | ompN [ECOLIN_RS08090] or ompC [ECOLIN_RS12935] or phoE [ECOLIN_RS01820] or ompF [ECOLIN_RS04920] | -
PROabcpp: L-proline transport via ABC system (periplasm) | L-Proline [periplasm] + ATP [cytosol] + H2O [cytosol] -> ADP [cytosol] + H+ [cytosol] + Phosphate [cytosol] + L-Proline [cytosol] | several | - | proV [ECOLIN_RS14930] and proW [ECOLIN_RS14935] and proX [ECOLIN_RS14940] | -
PROt2rpp: L-proline reversible transport via proton symport (periplasm) | H+ [periplasm] + L-Proline [periplasm] <-> H+ [cytosol] + L-Proline [cytosol] | several | - | proP [ECOLIN_RS23790] or proY [ECOLIN_RS02425] | -
PROt4pp: Na+/Proline-L symporter (periplasm) | Sodium [periplasm] + L-Proline [periplasm] -> Sodium [cytosol] + L-Proline [cytosol] | several | - | putP [ECOLIN_RS05300] | -
FE3HOXUtex: Fe(III)hydroxamate unloaded secretion | Fe(III)hydoxamate, unloaded [cytosol] + H+ [periplasm] -> Fe(III)hydoxamate, unloaded [periplasm] + H+ [cytosol] | several | - | - | -
FE3HOXUtpp: Fe(III)hydroxamate unloaded secretion (extracellular) | Fe(III)hydoxamate, unloaded [periplasm] + H+ [periplasm] -> Fe(III)hydoxamate, unloaded [extracellular space] + H+ [cytosol] | several | - | - | -
FE3DHBZStonex: Ferric 2,3-dihydroxybenzoylserine transport via ton system (extracellular) | Ferric 2,3-dihydroxybenzoylserine [extracellular space] + H+ [periplasm] -> Ferric 2,3-dihydroxybenzoylserine [periplasm] + H+ [cytosol] | several | - | (tonB [ECOLIN_RS07560] and exbD [ECOLIN_RS17300] and exbB [ECOLIN_RS17305] and fiu [ECOLIN_RS04285]) or (tonB [ECOLIN_RS07560] and exbD [ECOLIN_RS17300] and exbB [ECOLIN_RS17305] and cirA [ECOLIN_RS12615]) | -
FE3DHBZSabcpp: Ferric 2,3-dihydroxybenzoylserine transport via ABC system (periplasm) | ATP [cytosol] + Ferric 2,3-dihydroxybenzoylserine [periplasm] + H2O [cytosol] -> ADP [cytosol] + Ferric 2,3-dihydroxybenzoylserine [cytosol] + H+ [cytosol] + Phosphate [cytosol] | several | - | fepB [ECOLIN_RS03250] and fepC [ECOLIN_RS03230] and fepD [ECOLIN_RS03240] and fepG [ECOLIN_RS03235] | -
23DAPPAtex: 2,3-diaminopropionate transport via diffusion | 2,3-diaminopropionate [extracellular space] <-> 2,3-diaminopropionate [periplasm] | several | - | phoE [ECOLIN_RS01820] or ompF [ECOLIN_RS04920] or ompN [ECOLIN_RS08090] or ompC [ECOLIN_RS12935] | -
23DAPPAt2pp: 2,3-diaminopropionate transport in via proton symport | 2,3-diaminopropionate [periplasm] + H+ [periplasm] -> 2,3-diaminopropionate [cytosol] + H+ [cytosol] | several | - | - | -
FEOXAMtonex: Ferroxamine transport via ton system (extracellular) | Generic ferrioxamine-Fe-III [extracellular space] + H+ [periplasm] -> Generic ferrioxamine-Fe-III [periplasm] + H+ [cytosol] | several | - | fhuA [ECOLIN_RS00840] and tonB [ECOLIN_RS07560] and exbD [ECOLIN_RS17300] and exbB [ECOLIN_RS17305] | -
FEOXAMabcpp: Ferroxamine transport via ABC system (periplasm) | Generic ferrioxamine-Fe-III [periplasm] + ATP [cytosol] + H2O [cytosol] -> Generic ferrioxamine-Fe-III [cytosol] + ADP [cytosol] + H+ [cytosol] + Phosphate [cytosol] | several | - | fhuD [ECOLIN_RS00850] and fhuB [ECOLIN_RS00855] and fhuC [ECOLIN_RS00845] | -
GSNtex: Guanosine transport via diffusion (extracellular to periplasm) | Guanosine [extracellular space] <-> Guanosine [periplasm] | several | - | phoE [ECOLIN_RS01820] or ompF [ECOLIN_RS04920] or ompN [ECOLIN_RS08090] or ompC [ECOLIN_RS12935] | -
GSNt2pp: Guanosine transport in via proton symport (periplasm) | Guanosine [periplasm] + H+ [periplasm] -> Guanosine [cytosol] + H+ [cytosol] | several | - | nupG [ECOLIN_RS16485] | -